MNXR178119: Biotin carboxylase

Reaction: Carboxybiotin-BCCP (MNXM10884) + ADP (MNXM40333) + phosphate (MNXM9) = CO2 (MNXM13) + ATP (MNXM3) + BCCP-dimers (MNXM8326)
Not balanced or not checked.
EC numbers: 6.3.4.14 (biotin carboxylase)

The same reaction in each source database:
- ModelSEED rxn27736 (Biotin carboxylase; BIOTIN-CARBOXYL-RXN.d): ATP + CO2 + BCCP-dimers = ADP + Phosphate + Carboxybiotin-BCCP
